Curated chemical-gene interactions, Comparative Toxicogenomics Database
Organism: Rattus norvegicus

The compound results in increased expression of protein:
- Il10, Il18, Il1b, Il33, Il4, Nlrp3, Pycard, Tnf (PMID 33012731)
- Nos2, Ptgs2 (PMID 21818760)
- Edn1 (PMID 18645720)
- Mmp9 (PMID 21941784)

The compound results in increased expression of mRNA:
- Casp1, Nlrp3, Pycard (PMID 33012731)
- Mmp9 (PMID 21941784)

The compound results in increased phosphorylation of protein:
- Mapk1, Mapk3, Mapk8, Mapk9 (PMID 21818760)

The compound results in decreased expression of mRNA:
- Flt1, Kdr (PMID 18645720)

The compound results in decreased expression of protein:
- Flt1, Kdr (PMID 18645720)

The compound results in increased activity of protein:
- Pla2g2a (PMID 19235614)

The compound results in increased expression of mRNA alternative form:
- Vegfa (PMID 18645720)

Interactions in context:
- NLRP3 protein promotes the reaction [the compound results in increased expression of and results in increased activity of CASP1 protein] (PMID 33012731)
- NLRP3 protein promotes the reaction [the compound results in increased expression of CASP1 mRNA] (PMID 33012731)
- the compound results in increased expression of and results in increased activity of CASP1 protein (PMID 33012731)
- NLRP3 protein promotes the reaction [the compound results in increased expression of IL18 protein] (PMID 33012731)
- NLRP3 protein promotes the reaction [the compound results in increased expression of IL1B protein] (PMID 33012731)
- NLRP3 protein promotes the reaction [the compound results in increased expression of IL33 protein] (PMID 33012731)
- ethyl pyruvate inhibits the reaction [the compound results in increased phosphorylation of MAPK1 protein] (PMID 21818760)
- ethyl pyruvate inhibits the reaction [the compound results in increased phosphorylation of MAPK3 protein] (PMID 21818760)
- ethyl pyruvate inhibits the reaction [the compound results in increased phosphorylation of MAPK8 protein] (PMID 21818760)
- ethyl pyruvate inhibits the reaction [the compound results in increased phosphorylation of MAPK9 protein] (PMID 21818760)
- Dexamethasone inhibits the reaction [the compound results in increased expression of MMP9 mRNA] (PMID 21941784)
- Dexamethasone inhibits the reaction [the compound results in increased expression of MMP9 protein] (PMID 21941784)
- NLRP3 protein promotes the reaction [the compound results in increased expression of TNF protein] (PMID 33012731)
- ethyl pyruvate inhibits the reaction [the compound results in increased expression of NOS2 protein] (PMID 21818760)
- ethyl pyruvate inhibits the reaction [the compound results in increased expression of PTGS2 protein] (PMID 21818760)

Effects on cell and tissue processes:
- NLRP3 protein promotes the reaction [the compound results in increased DNA catabolic process, endonucleolytic], in Lung (PMID 33012731)
- the compound results in increased DNA catabolic process, endonucleolytic, in Lung (PMID 33012731)
- NLRP3 protein promotes the reaction [the compound results in increased positive regulation of neutrophil extravasation], in Lung (PMID 33012731)
- the compound results in increased positive regulation of neutrophil extravasation, in Lung (PMID 33012731)
- ethyl pyruvate inhibits the reaction [the compound results in increased positive regulation of nitric oxide biosynthetic process], in Lung (PMID 21818760)
- the compound results in increased positive regulation of nitric oxide biosynthetic process, in Lung (PMID 21818760)
- ethyl pyruvate inhibits the reaction [the compound results in increased positive regulation of p38MAPK cascade], in Lung (PMID 21818760)
- the compound results in increased positive regulation of p38MAPK cascade, in Lung (PMID 21818760)
- ethyl pyruvate inhibits the reaction [the compound results in increased positive regulation of prostaglandin biosynthetic process], in Lung (PMID 21818760)
- ethyl pyruvate inhibits the reaction [[the compound results in increased positive regulation of prostaglandin biosynthetic process] which results in increased abundance of Dinoprostone], in Lung (PMID 21818760)
- the compound results in increased positive regulation of prostaglandin biosynthetic process, in Lung (PMID 21818760)
- [the compound results in increased positive regulation of prostaglandin biosynthetic process] which results in increased abundance of Dinoprostone, in Lung (PMID 21818760)
- NLRP3 protein promotes the reaction [the compound results in increased positive regulation of protein secretion], in Lung (PMID 33012731)
- the compound results in increased positive regulation of protein secretion, in Lung (PMID 33012731)
- NLRP3 protein promotes the reaction [the compound results in increased pyroptosis], in Lung (PMID 33012731)
- the compound results in increased pyroptosis, in Lung (PMID 33012731)

Compound: Phosgene (MeSH D010705)
